(+)-perillyl aldehyde (cpd35854) in ModelSEED biochemistry

formula C10H14O, charge 0, mass 150.22; SMILES C=C(C)[C@H]1CC=C(C=O)CC1; InChIKey RUMOYJJNUMEFDD-JTQLQIEISA-N

Synonyms: (4R)-perillyl aldehyde

MetaCyc CPD-17083

Formed in:
- NAD + (+)-perillyl alcohol <=> NADH + H+ + (+)-perillyl aldehyde (rxn40597, EC 1.1.1.144)
Consumed in:
- NADH + O2 + (+)-perillyl aldehyde => H2O + NAD + (+)-perillate (rxn47847)